Organism: Pinus thunbergii (Japanese black pine) (Pinus thunbergiana)

Member: Light-independent protochlorophyllide reductase subunit B, gene chlB, UniProt Q00864, EC 1.3.7.7
  chlorophyllide a + oxidized 2[4Fe-4S]-[ferredoxin] + 2 ADP + 2 phosphate = protochlorophyllide a + reduced 2[4Fe-4S]-[ferredoxin] + 2 ATP + 2 H2O [RHEA:28202]
  Cofactors: [4Fe-4S] cluster
  Location: Plastid, chloroplast
  Function: Component of the dark-operative protochlorophyllide reductase (DPOR) that uses Mg-ATP and reduced ferredoxin to reduce ring D of protochlorophyllide (Pchlide) to form chlorophyllide a (Chlide). This reaction is light-independent. The NB-protein (ChlN-ChlB) is the catalytic component of the complex.
  Evidence for the pathway: by sequence model
Member: Light-independent protochlorophyllide reductase iron-sulfur ATP-binding protein, gene chlL, UniProt P41645, EC 1.3.7.7
  chlorophyllide a + oxidized 2[4Fe-4S]-[ferredoxin] + 2 ADP + 2 phosphate = protochlorophyllide a + reduced 2[4Fe-4S]-[ferredoxin] + 2 ATP + 2 H2O [RHEA:28202]
  Cofactors: [4Fe-4S] cluster
  Location: Plastid, chloroplast
  Evidence for the pathway: by sequence model
Member: Light-independent protochlorophyllide reductase subunit N, gene chlN, UniProt P41646, EC 1.3.7.7
  chlorophyllide a + oxidized 2[4Fe-4S]-[ferredoxin] + 2 ADP + 2 phosphate = protochlorophyllide a + reduced 2[4Fe-4S]-[ferredoxin] + 2 ATP + 2 H2O [RHEA:28202]
  Cofactors: [4Fe-4S] cluster
  Location: Plastid, chloroplast
  Function: Component of the dark-operative protochlorophyllide reductase (DPOR) that uses Mg-ATP and reduced ferredoxin to reduce ring D of protochlorophyllide (Pchlide) to form chlorophyllide a (Chlide). This reaction is light-independent. The NB-protein (ChlN-ChlB) is the catalytic component of the complex.
  Evidence for the pathway: by sequence model

Pathway: chlorophyll biosynthesis (light-independent) (porphyrin-containing compound metabolism) in Pinus thunbergii (Japanese black pine) (Pinus thunbergiana).
